# 2-Dehydro-D-glucono-1,5-lactone
KEGG compound C06440

Properties
- Formula: C6H8O6
- Exact mass: 176.0321
- Mol weight: 176.12

Reactions
- 2-Keto-D-gluconic acid <=> 2-Dehydro-D-glucono-1,5-lactone + H2O (R02659)
- 2-Dehydro-D-glucose + Oxygen <=> 2-Dehydro-D-glucono-1,5-lactone + Hydrogen peroxide (R04048, EC 1.1.3.-)

Cross-references
- PubChem: 8674
- ChEBI: 27583
- J-GLOBAL: J2.741.707H
